Complex: TRPC3-TRPC4 channel complex, redox-sensitive
Organism: Sus scrofa
Source: CORUM 5.0

Subunits:
- TRPC3
- TRPC4